FXR2 (fragile X mental retardation, autosomal homolog 2)
Signalling relations curated in SPIKE. Organism: Homo sapiens.

Interacts with: ZNF451 (IP) [PMID 16189514, 16713569]; RBPMS (IP) [PMID 16189514, 16713569]; NUP43 (IP) [PMID 16713569]; KCNRG (IP) [PMID 16189514, 16713569]; CCDC33 (Y2H) [PMID 16189514]; KRT20 (IP) [PMID 16189514, 16713569]; ISL1 (IP) [PMID 16713569]; CYFIP2 (IP) [PMID 11438699, 16713569]; LDOC1 (IP) [PMID 16189514, 16713569]; TRIM29 (IP) [PMID 16189514, 16713569]; COIL (IP) [PMID 16713569]; RPIA (IP) [PMID 16189514, 16713569]; NT5C2 (IP) [PMID 16189514, 16713569]; LMX1A (IP) [PMID 16713569]; LMX1B (IP) [PMID 16713569]; SNAP23 (IP) [PMID 16713569]; RTN4 (IP) [PMID 16189514, 16713569]; HNRNPC (IP) [PMID 16189514, 16713569]; NAA10 (Y2H) [PMID 19060904]; CALCOCO2 (Y2H) [PMID 16189514]; STAM (IP) [PMID 16713569]; LHX3 (IP) [PMID 16713569]; RBBP8 (IP) [PMID 16189514, 16713569]; LCMT1 (IP) [PMID 16189514, 16713569]; MBIP (IP) [PMID 16189514, 16713569]
Interacts with: NCK2 (IP) [PMID 16189514, 16713569]; DPPA2 (IP) [PMID 16189514, 16713569]; ARL6IP1 (IP) [PMID 16189514, 16713569]; AP1M1 (IP) [PMID 16189514, 16713569]; C16orf82 (Y2H) [PMID 16189514]; FTH1 (IP) [PMID 16189514, 16713569]; KCTD4 (IP) [PMID 16189514, 16713569]; CBS (IP) [PMID 16189514, 16713569]; RBMX (IP) [PMID 16189514, 16713569]; PCBD1 (IP) [PMID 16189514, 16713569]; NONO (IP) [PMID 16189514, 16713569]; MCRS1 (IP) [PMID 16189514, 16713569]; RABAC1 (IP) [PMID 16189514, 16713569]; ZNRD2 (IP) [PMID 16189514, 16713569]; PAICS (IP) [PMID 16189514, 16713569]; MED7 (Y2H) [PMID 17145710, 17353931]; CCDC85B (Y2H) [PMID 16189514]; PSME3 (IP) [PMID 16189514, 16713569]; STUB1 (IP) [PMID 16713569]; RTN3 (IP) [PMID 16189514, 16713569]; NCK1 (IP) [PMID 16713569]; FBP1 (IP) [PMID 16189514, 16713569]; RAB14 (Y2H) [PMID 16189514]; NME1 (Y2H) [PMID 19060904]; NFKBIA (IP) [PMID 16713569]
Interacts with: KIAA1217 (IP) [PMID 16189514, 16713569]; RALYL (Y2H) [PMID 16189514]; FMR1 (IP) [PMID 16713569]; FXR2 (Y2H) [PMID 16189514]; FXR2 (Y2H) [PMID 16189514]; NECAB2 (IP) [PMID 16189514, 16713569]; TRIM37 (IP) [PMID 16189514, 16713569]; GKAP1 (IP) [PMID 16189514, 16713569]; AP2M1 (IP) [PMID 16189514, 16713569]; TSC22D4 (IP) [PMID 16189514, 16713569]; TRAF2 (IP) [PMID 16189514, 16713569]; ZBTB8A (IP) [PMID 16189514, 16713569]; TNNT1 (IP) [PMID 16189514, 16713569]; MEAF6 (Y2H) [PMID 16189514]; THAP1 (IP) [PMID 16189514, 16713569]; AMOTL2 (IP) [PMID 16713569]